EC 3.4.11.19: D-stereospecific aminopeptidase (BRENDA)
Reaction: Release of an N-terminal D-amino acid from a peptide, Xaa-/-Yaa-, in which Xaa is preferably D-Ala, D-Ser or D-Thr. D-Amino acid amides and methyl esters also are hydrolysed, as is glycine amide
Class: Hydrolases > Acting on peptide bonds (peptidases) > Aminopeptidases
Synonyms: D-aminopeptidase, DAP, GdaA, glycine D-alanine aminopeptidase
BRENDA pathways: peptidoglycan biosynthesis
MetaCyc pathways: vancomycin resistance I; vancomycin resistance II

Asano, Y.; Nakazawa, A.; Kato, Y.; Kondo, K. Properties of a novel D-stereospecific aminopeptidase from Ochrobactrum anthropi (1989), J. Biol. Chem., 264, 14233-14239.
Organisms: Brucella anthropi, Brucella anthropi SCRC C1-38
Protein: SCRC C1-38 [Brucella anthropi, Brucella anthropi SCRC C1-38]
Substrates and products: D-2-aminobutyric acid amide + H2O -> D-aminobutyric acid + NH3 [Brucella anthropi, Brucella anthropi SCRC C1-38]; D-Ala 4-nitroanilide + H2O -> D-Ala + 4-nitroaniline [Brucella anthropi]; D-Ala-3-aminopentane amide + H2O -> ? [Brucella anthropi]; D-Ala-D-Ala + H2O -> D-Ala [Brucella anthropi]; D-Ala-Gly + H2O -> D-Ala + Gly [Brucella anthropi, Brucella anthropi SCRC C1-38]; D-Ala-Gly-Gly + H2O -> D-Ala + Gly-Gly [Brucella anthropi]; D-Ala-L-Ala-L-Ala + H2O -> D-Ala + Ala-Ala [Brucella anthropi]; D-Ala4 + H2O -> ? [Brucella anthropi]; D-alanine amide + H2O -> D-Ala + NH3 [Brucella anthropi, Brucella anthropi SCRC C1-38]; D-alanine benzylamide + H2O -> D-Ala + benzylamine [Brucella anthropi]; D-alanine n-butylamide + H2O -> D-Ala + n-butylamine [Brucella anthropi]; D-serine amide + H2O -> D-serine + NH3 [Brucella anthropi, Brucella anthropi SCRC C1-38]; D-threonine amide + H2O -> D-Thr + NH3 [Brucella anthropi]; glycine amide + H2O -> Gly + NH3 [Brucella anthropi]; strict D-stereospecificity, the enzyme prefers peptides to amino acid arylamides or amino acid amides [Brucella anthropi, Brucella anthropi SCRC C1-38]
Metals and ions: not metal-dependent [Brucella anthropi]
Activators (+): thiol-dependent [Brucella anthropi]
Inhibitors (-): 5,5'-dithiobis(2-nitrobenzoic acid) [Brucella anthropi]; Ag+ [Brucella anthropi]; ampicillin [Brucella anthropi]; Ca2+ (10 mM) [Brucella anthropi]; Cd2+ (10 mM) [Brucella anthropi]; Cu2+ (10 mM) [Brucella anthropi]; Hg2+ [Brucella anthropi]; hydroxylamine [Brucella anthropi]; probably has serine at the active centre, not: EDTA (0.2 mM) [Brucella anthropi]; NEM [Brucella anthropi]; Ni2+ (10 mM) [Brucella anthropi]; PCMB [Brucella anthropi]; Zn2+ (10 mM) [Brucella anthropi]
KM: 0.32 mM for D-Ala4 [Brucella anthropi]; 0.37 mM for D-Ala-Gly-Gly [Brucella anthropi]; 0.51 mM for D-alanine-4-nitroanilide [Brucella anthropi]; 0.51 mM for D-Ala benzylamide [Brucella anthropi]; 0.57 mM for D-Ala-D-Ala-D-Ala [Brucella anthropi]; 0.65 mM for D-alanine amide [Brucella anthropi]; 0.65 mM for D-Ala-L-Ala-L-Ala [Brucella anthropi]; 0.73 mM for D-Ala-n-butylamide [Brucella anthropi]; 0.98 mM for D-Ala-Gly [Brucella anthropi]; 1.03 mM for D-Ala-L-Ala [Brucella anthropi]; 2.27 mM for D-Ala-3-aminopentane amide [Brucella anthropi]; 10.2 mM for D-Ala-D-Ala [Brucella anthropi]; 18.3 mM for D-2-Aminobutyric acid amide [Brucella anthropi]; 22.3 mM for glycine amide [Brucella anthropi]; 27 mM for D-Serine amide [Brucella anthropi]; 100 mM for D-threonine amide [Brucella anthropi]
Subunits: dimer (2 * 59000, SDS-PAGE) [Brucella anthropi]
Molecular weight: 59000 Da (2 * 59000, SDS-PAGE) [Brucella anthropi]; 122000 Da (gel filtration) [Brucella anthropi]
pH optimum: 8.5 [Brucella anthropi]
Temperature optimum: 45 °C [Brucella anthropi]
pI: 4.2 [Brucella anthropi]
pH stability: 7-10 (30°C, 1 h, no loss of activity) [Brucella anthropi]; 8 (45°C, 10 min, about 80% of the original activity retained) [Brucella anthropi]
Thermal stability: 30 °C (pH 7.0-10.9, 1 h, no loss of activity) [Brucella anthropi]; 45 °C (pH 8.0, 10 min, about 80% of original activity retained) [Brucella anthropi]

Asano, Y.; Kato, Y.; Yamada, A.; Kondo, K. Structural similarity of D-aminopeptidase to carboxypeptidase DD and beta-lactamases (1992), Biochemistry, 31, 2316-2328.
Organisms: Brucella anthropi, Brucella anthropi SCRC C1-38
Protein: SCRC C1-38 [Brucella anthropi, Brucella anthropi SCRC C1-38]
Substrates and products: D-Ala 4-nitroanilide + H2O -> D-Ala + 4-nitroaniline [Brucella anthropi, Brucella anthropi SCRC C1-38]; D-alanine amide + H2O -> D-Ala + NH3 [Brucella anthropi, Brucella anthropi SCRC C1-38]
Inhibitors (-): 6-aminopenicillanic acid [Brucella anthropi]; 7-aminocephalosporanic acid [Brucella anthropi]; benzylpenicillin [Brucella anthropi]; PCMB [Brucella anthropi]
Subunits: x * 57257, calculation from nucleotide sequence [Brucella anthropi]
Molecular weight: 57257 Da (x * 57257, calculation from nucleotide sequence) [Brucella anthropi]

Asano, Y.; Yamaguchi, K. Mutants of D-aminopeptidase with increased thermal stabilit (1995), J. Ferment. Bioeng., 79, 614-616.
Organisms: Brucella anthropi
Protein: mutant enzymes with increased thermal stability
Substrates and products: D-Ala 4-nitroanilide + H2O -> D-Ala + 4-nitroaniline
Thermal stability: mutant enzymes with increased thermal stability
Cloning: mutant enzymes with increased thermal stability

Asano, Y.; Yamaguchi, S. Dynamic kinetic resolution of amino acid amide catalyzed by D-aminopeptidase and alpha-amino-epsilon-caprolactam racemase (2005), J. Am. Chem. Soc., 127, 7696-7697.
Organisms: Brucella anthropi
Protein: recombinant protein
Application: synthesis (production of D-amino acids from L-amino acid amides by combination of alpha-amino-epsilon-caprolactam racemase, EC 5.1.1.15, and enzyme. Yield of conversion of L-alanine amid is more than 99%)

Cheggour, A.; Fanuel, L.; Duez, C.; Joris, B.; Bouillenne, F.; Devreese, B.; Van Driessche, G.; Van Beeumen, J.; Frere, J.M.; Goffin, C. The dppA gene of Bacillus subtilis encodes a new D-aminopeptidase (2000), Mol. Microbiol., 38, 504-513.
Organisms: Bacillus subtilis
Protein: dppA (P26902) (dppA gene product)
Substrates and products: D-Ala-4-nitroanilide + H2O -> D-Ala + 4-nitroaniline; D-Ala-D-Ala + H2O -> D-Ala; D-Ala-Gly-Gly + H2O -> D-Ala + Gly-Gly
Metals and ions: not activating: Fe3+, Mn2+, Cu2+, Co2+; Zn2+ (required)
Inhibitors (-): 1,10-phenanthroline; EDTA; NaCl (1 M, 40% residual activity)
Specific activity: 80 µmol/min/mg (pH 8.0, presence of ZnSO4)
Subunits: octamer (8 * 31000, SDS-PAGE, 8 * 30184, calculated, 8 * 30909, mass spectrometry of His-tagged protein)
Molecular weight: 30184 Da (8 * 31000, SDS-PAGE, 8 * 30184, calculated, 8 * 30909, mass spectrometry of His-tagged protein); 30909 Da (8 * 31000, SDS-PAGE, 8 * 30184, calculated, 8 * 30909, mass spectrometry of His-tagged protein); 31000 Da (8 * 31000, SDS-PAGE, 8 * 30184, calculated, 8 * 30909, mass spectrometry of His-tagged protein); 230000 Da (gel filtration)
pH optimum: 9-11
pH range: 6 (2% of maximum activity); 7 (20% of maximum activity); 8 (60% of maximum activity)
pI: 5 (isoelectric focusing); 5.1 (calculated)
Thermal stability: 50 °C (2 h, stable); 60 °C (10 min, stable); 75 °C (10 min, 20% residual activity)

Delmarcelle, M.; Boursoit, M.C.; Filee, P.; Baurin, S.L.; Frere, J.M.; Joris, B. Specificity inversion of Ochrobactrum anthropi D-aminopeptidase to a D,D-carboxypeptidase with new penicillin binding activity by directed mutagenesis (2005), Protein Sci., 14, 2296-2303.
Organisms: Brucella anthropi
Substrates and products: D-Ala-4-nitroanilide + H2O -> D-Ala + 4-nitroaniline; fluoresceyl-Gly-6-aminopenicillanic acid + H2O -> ? (penicillin-binding activity of mutant lacking residues 476-486); Nalpha, Nalpha-Ac2-L-Lys-D-Ala-D-Ala + H2O -> Nalpha, Nalpha-Ac2-L-Lys-D-Ala + D-Ala (wild-type, no substrate. Mutant lacking residues 476-486 with or without mutation N275R, small D,D-carboxypeptidase activity); Nalpha-Ac-L-Lys-D-Ala-D-Ala + H2O -> Nalpha-Ac-L-Lys-D-Ala + D-Ala (wild-type and mutant lacking residues 476-486, no substrate. Mutant lacking residues 476-486 plus mutation N275R, small D,D-carboxypeptidase activity); nitrocefin + H2O -> ?
Inhibitors (-): nitrocefin (inhibitory on D,D-carboxypeptidase activity of mutant lacking residues 476-486 plus mutation N275R)
Ki: 0.009 mM for nitrocefin (pH 7.0, 30°C)
KM: 0.46 mM for D-Ala-4-nitroanilide (wild-type, pH 8.0, 30°C); 0.51 mM for D-Ala-4-nitroanilide (mutant lacking residues 476-486 plus domains DAP-BC, pH 8.0, 30°C); 5.1 mM for D-Ala-4-nitroanilide (complex of domain DAP-A plus domains DAP-BC, pH 8.0, 30°C); 26 mM for nitrocefin (mutant lacking residues 476-486 plus mutation N275R, pH 7.0, 30°C); 29 mM for nitrocefin (mutant lacking residues 476-486, pH 7.0, 30°C); 49 mM for Nalpha,Nalpha-Ac2-L-Lys-D-Ala-D-Ala (mutant lacking residues 476-486 plus mutation N275R, pH 8.0, 37°C); 185 mM for Nalpha-Ac-L-Lys-D-Ala-D-Ala (mutant lacking residues 476-486 plus mutation N275R, pH 8.0, 37°C)
kcat: 0.0008 s-1 for nitrocefin (mutant lacking residues 476-486 plus mutation N275R, pH 8.0, 30°C); 0.0016 s-1 for nitrocefin (mutant lacking residues 476-486, pH 8.0, 30°C); 0.2 s-1 for Nalpha-Ac-L-Lys-D-Ala-D-Ala (mutant lacking residues 476-486 plus mutation N275R, pH 8.0, 37°C); 0.62 s-1 for Nalpha, Nalpha-Ac2-L-Lys-D-Ala-D-Ala (mutant lacking residues 476-486 plus mutation N275R, pH 8.0, 37°C); 33 s-1 for D-Ala-4-nitroanilide (mutant lacking residues 476-486 plus domains DAP-BC, pH 8.0, 30°C); 210 s-1 for D-Ala-4-nitroanilide (complex of domain DAP-A plus domains DAP-BC, pH 8.0, 30°C); 580 s-1 for D-Ala-4-nitroanilide (wild-type, pH 8.0, 30°C)
Variants: enzyme consists of N-terminal domain DAP-A and C-terminal domains DAP-B and DAB-C. Coexpression of DAP-A plus DAP-BC results in a complex that copurifies on Ni-NTA-column and shows a 10fold increase in KM-value compared to wild-type. Mutant lacking gamma-loop residues 476-486, no enzymic activity but small D,D-carboxypeptidase and beta-lactamase activity. Mutant lacking gamma-loop residues 476-486 plus mutation N275R, no enzymic activity but small D,D-carboxypeptidase and beta-lactamase activity.

Yamaguchi, S.; Komeda, H.; Asano, Y. New enzymatic method of chiral amino acid synthesis by dynamic kinetic resolution of amino acid amides: use of stereoselective amino acid amidases in the presence of alpha-amino-epsilon-caprolactam racemase (2007), Appl. Environ. Microbiol., 73, 5370-5373.
Organisms: Brucella anthropi
Substrates and products: L-2-aminobutyric amide + H2O -> D-2-aminobutyric acid + NH3 (in the presence of alpha-amino-epsilon-caprolactam racemase from Achromobacter obae); L-alanine amide + H2O -> D-alanine + NH3 (in the presence of alpha-amino-epsilon-caprolactam racemase from Achromobacter obae); L-methionine amide + H2O -> D-methionine + NH3 (in the presence of alpha-amino-epsilon-caprolactam racemase from Achromobacter obae); L-serine amide + H2O -> D-serine + NH3 (in the presence of alpha-amino-epsilon-caprolactam racemase from Achromobacter obae)
Activators (+): pyridoxal 5'-phosphate
pH optimum: 7.3
Temperature optimum: 30 °C
Thermal stability: 50 °C (at 50°C the rate of conversion is decreased because of the instability of DAP at higher temperatures)
Cloning: expressed in Escherichia coli
Names used: D-aminopeptidase; DAP

Yasukawa, K.; Hasemi, R.; Asano, Y. Dynamic kinetic resolution of alpha-aminonitriles to form chiral alpha-amino acids (2011), Adv. Synth. Catal., 353, 2328-2332.
Organisms: Brucella anthropi, Brucella anthropi C1-38
Substrates and products: (R)-2-aminobutanamide + H2O -> (R)-2-aminobutanoic acid + NH3 [Brucella anthropi, Brucella anthropi C1-38]
Names used: D-aminopeptidase [Brucella anthropi]

Marui, J.; Matsushita-Morita, M.; Tada, S.; Hattori, R.; Suzuki, S.; Amano, H.; Ishida, H.; Yamagata, Y.; Takeuchi, M.; Kusumoto, K. Enzymatic properties of the glycine D-alanine aminopeptidase of Aspergillus oryzae and its activity profiles in liquid-cultured mycelia and solid-state rice culture (rice koji) (2012), Appl. Microbiol. Biotechnol., 93, 655-669.
Organisms: Aspergillus oryzae
Protein: G7H7Y1
Substrates and products: D-Ala 4-nitroanilide + H2O -> D-Ala + 4-nitroaniline (93% of the activity with Gly 4-nitroanilide); Gly 4-nitroanilide + H2O -> Gly + 4-nitroaniline; Gly-L-Ala + H2O -> Gly + L-Ala; Gly-L-Cys + H2O -> Gly + L-Cys; L-Ala 4-nitroanilide + H2O -> L-Ala + 4-nitroaniline (12% of the activity with Gly 4-nitroanilide); L-Ala-D-Ala + H2O -> L-Ala + D-Ala; enzyme shows strict D-stereospecific aminopeptidase activity. No or very poor activity with beta-Ala 4-nitroanilide, L-Leu 4-nitroanilide, D-Leu 4-nitroanilide,L-Met 4-nitroanilide, L-Pro 4-nitroanilide, L-Val 4-nitroanilide, L-Ile 4-nitroanilide, L-Phe 4-nitroanilide, D-Phe 4-nitroanilide, L-Lys 4-nitroanilide, L-Arg 4-nitroanilide, L-His 4-nitroanilide, L-Asp 4-nitroanilide, L-Glu 4-nitroanilide. No substrates: L-Ala-Gly and L-Cys-Gly dipeptides and L-Cys-Gly-Gly tripeptide
Inhibitors (-): AEBSF (1 mM, 45% residual activity); Cd2+ (1 mM, less than 5% residual activity); Co2+ (1 mM, 50% residual activity); Cu2+ (1 mM, 5% residual activity); EDTA (1 mM, 40% residual activity); Ni2+ (1 mM, 20% residual activity); Zn2+ (1 mM, less than 5% residual activity)
KM: 0.25 mM for Gly 4-nitroanilide (pH 9.0, 30°C); 0.33 mM for D-Ala 4-nitroanilide (pH 9.0, 30°C); 6.7 mM for L-Ala 4-nitroanilide (pH 9.0, 30°C)
kcat: 2100 s-1 for L-Ala 4-nitroanilide (pH 9.0, 30°C); 2550 s-1 for D-Ala 4-nitroanilide (pH 9.0, 30°C); 2783 s-1 for Gly 4-nitroanilide (pH 9.0, 30°C)
kcat/KM: 313 mM-1 s-1 for L-Ala 4-nitroanilide (pH 9.0, 30°C); 7750 mM-1 s-1 for D-Ala 4-nitroanilide (pH 9.0, 30°C); 11000 mM-1 s-1 for Gly 4-nitroanilide (pH 9.0, 30°C)
Function: physiological function (no significant differences are observed in the vegetative growth and conidiation on minimal and complete media in the enzyme gene disruptant or overexpression strains)
Subunits: dimer (2 * 59300, calculated)
Molecular weight: 59300 Da (2 * 59300, calculated); 126300 Da (gel filtration)
pH optimum: 8-10
pH range: 5-11
Temperature optimum: 40 °C
pH stability: 8-11
Cloning: expression in Aspergillus oryzae
Purification: recombinant protein
Names used: GdaA; glycine D-alanine aminopeptidase

Marui, J.; Matsushita-Morita, M.; Tada, S.; Hattori, R.; Suzuki, S.; Amano, H.; Ishida, H.; Yamagata, Y.; Takeuchi, M.; Kusumoto, K. Enzymatic properties of the glycine D-alanine aminopeptidase of Aspergillus oryzae and its activity profiles in liquid-cultured mycelia and solid-state rice culture (rice koji) (2012), Appl. Microbiol. Biotechnol., 93, 655-669 .
Organisms: Aspergillus oryzae
Protein: G7H7Y1
Substrates and products: D-Ala 4-nitroanilide + H2O -> D-Ala + 4-nitroaniline (93% of the activity with Gly 4-nitroanilide); D-Ala-D-Ala + H2O -> 2 D-Ala; D-Ala-Gly + H2O -> D-Ala + Gly; D-Ala-Gly-Gly + H2O -> D-Ala + Gly-Gly; D-Ala-L-Ala + H2O -> D-Ala + L-Ala; Gly 4-nitroanilide + H2O -> Gly + 4-nitroaniline; Gly-Gly + H2O -> Gly + Gly; Gly-Gly-Gly + 2 H2O -> 3 Gly; Gly-L-Ala + H2O -> Gly + L-Ala; Gly-L-Cys + H2O -> Gly + L-Cys; Gly-L-Cys-Gly + H2O -> Gly + L-Cys-Gly; L-Ala 4-nitroanilide + H2O -> L-Ala + 4-nitroaniline (12% of the activity with Gly 4-nitroanilide); substrates beta-Ala-4-nitroanilide, L-Leu-4-nitroanilide, D-Leu-4-nitroanilide, L-Met-4-nitroanilide, L-Pro-4-nitroanilide, L-Val-4-nitroanilide, L-Ile-4-nitroanilide, L-Phe-4-nitroanilide, D-Phe-4-nitroanilide, L-Lys-4-nitroanilide, L-Arg-4-nitroanilide, L-His-4-nitroanilide, L-Asp-4-nitroanilide, L-Glu-4-nitroanilide show less than 0.5% of the activity with Gly-4-nitroanilide, no substrates: L-Ala-Gly and L-Cys-Gly dipeptides and L-Cys-Gly-Gly tripeptide
Inhibitors (-): AEBSF; benzamidine; not inhibitory: bestatin; PCMB; TLCK; TPCK
Function: physiological function (GdaA is largely responsible for intracellular glycine and D-alanine aminopeptidase activities in Aspergillus oryzae during stationary-phase growth in liquid media. In addition, the activity increases in response to the depletion of nitrogen or carbon sources in the growth media. No significant differences are observed in the vegetative growth and conidiation on minimal and complete media in the GdaA deletion or overexpression strains, and control strains)
Subunits: dimer (2 * 59300, calculated from sequence)
Molecular weight: 126300 Da (gel filtration)
pH optimum: 8-9
pH range: 5-11
Temperature optimum: 40 °C
Purification: recombinant protein, purified GdaA might be digested during the final step of purification without affecting the activity and dimerization under nondenaturing conditions
Names used: GdaA

Tang, X.L.; Lu, X.F.; Wu, Z.M.; Zheng, R.C.; Zheng, Y.G. Biocatalytic production of (S)-2-aminobutanamide by a novel D-aminopeptidase from Brucella sp. with high activity and enantioselectivity (2018), J. Biotechnol., 266, 20-26 .
Organisms: Brucella sp. F23/97
Substrates and products: D-2-aminobutanamide + H2O -> D-aminobutanoic acid + NH3 (racemic, preferred substrate); D-alanine amide + H2O -> D-alanine + NH3 (28.3% of the activity with D-2-aminobutanamide); D-serine amide + H2O -> D-serine + NH3; glycine amide + H2O -> glycine + NH3 (29.6% of the activity with D-2-aminobutanamide); D-valine amide, D-proline amide and D-leucine amide show less than 2% of hte activity with D-2-aminobutanamide. No activity with D-arginine amide, D-phenylalanine amide, or with L-amino acid amides
KM: 15.1 mM for D-2-aminobutanamide (pH 8.0, 35°C)
pH optimum: 8
pH range: 7-9 (significant decrease in enzyme activity below pH 7 or above pH 9)
Temperature optimum: 45 °C
Thermal stability: 40 °C (2 h, less than 30% residual activity)
Cloning: expression in Escherichia coli
Purification: recombinant enzyme
Application: synthesis (enantioselective hydrolysis of 2-aminobutanamide by 10 g/l recombinant cells harboring Dap results in 51.8% conversion in 10 min and 99.8% e.e, of (S)-2-aminobutanamide)
Names used: DAP